Ortholog: ansamitocin polyketide synthase C
KEGG ortholog K16031
Symbol: asmC

## Pathways
  Biosynthesis of ansamycins (map01051)
  Type I polyketide structures (map01052)

## Functional classification
  KEGG Orthology (KO) > Brite Hierarchies > Protein families: metabolism > Polyketide biosynthesis proteins
  Polyketide biosynthesis proteins > Polyketide synthase (PKS) > Modular type I PKS > cis-AT PKS > Ansamitocin PKS

## References
  Yu TW et al. The biosynthetic gene cluster of the maytansinoid antitumor agent ansamitocin from Actinosynnema pretiosum. Proc Natl Acad Sci U S A 99:7968-73 (2002) PMID:12060743
